One subsystem of iG2583_1286, a genome-scale metabolic model of Escherichia coli O55:H7 str. CB9615: 246 reactions and 24 genes (part 2 of 2).

125. 2-acyl-glycerophospho-glycerol acyltransferase (n-C18:0)
   2-Acyl-sn-glycero-3-phosphoglycerol (n-C18:0) + ATP + Octadecanoate (n-C18:0) → AMP + Phosphatidylglycerol (dioctadecanoyl, n-C18:0) + Diphosphate  (cytosol)
   Genes: aas

126. Aldose reductase (acetol)
   Acetol cytosol + H+ + Nicotinamide adenine dinucleotide - reduced → (R)-Propane-1,2-diol + Nicotinamide adenine dinucleotide  (cytosol)
   Genes: gldA

127. Glycerophosphodiester phosphodiesterase (Glycerophosphocholine), EC 3.1.4.46, 3.1.4.2
   Sn-Glycero-3-phosphocholine + H2O → Choline + Glycerol 3-phosphate + H+  (cytosol)
   Genes: ugpQ

128. Glycerophosphodiester phosphodiesterase (Glycerophosphocholine), EC 3.1.4.46, 3.1.4.2
   Sn-Glycero-3-phosphocholine + H2O → Choline + Glycerol 3-phosphate + H+  (periplasm)
   Genes: glpQ

129. Glycerophosphodiester phosphodiesterase (Glycerophosphoserine), EC 3.1.4.46
   Glycerophosphoserine + H2O → Glycerol 3-phosphate + H+ + L-Serine  (cytosol)
   Genes: ugpQ

130. Glycerophosphodiester phosphodiesterase (Glycerophosphoserine), EC 3.1.4.46
   Glycerophosphoserine + H2O → Glycerol 3-phosphate + H+ + L-Serine  (periplasm)
   Genes: glpQ

131. Glycerophosphodiester phosphodiesterase (Glycerophosphoinositol), EC 3.1.4.44
   Sn-Glycero-3-phospho-1-inositol + H2O → Glycerol 3-phosphate + H+ + Myo-Inositol  (cytosol)
   Genes: ugpQ

132. Glycerophosphodiester phosphodiesterase (Glycerophosphoinositol), EC 3.1.4.44
   Sn-Glycero-3-phospho-1-inositol + H2O → Glycerol 3-phosphate + H+ + Myo-Inositol  (periplasm)
   Genes: glpQ

133. Lysophospholipase L2 (2-acylglycerophosphotidate, n-C12:0), EC 3.1.1.5
   2-dodecanoyl-sn-glycerol 3-phosphate + H2O → Dodecanoate (n-C12:0) + Glycerol 3-phosphate + 2 H+  (cytosol)
   Genes: pldB

134. Lysophospholipase L2 (2-acylglycerophosphotidate, n-C14:0), EC 3.1.1.5
   2-tetradecanoyl-sn-glycerol 3-phosphate + H2O → Glycerol 3-phosphate + 2 H+ + Tetradecanoate (n-C14:0)  (cytosol)
   Genes: pldB

135. Lysophospholipase L2 (2-acylglycerophosphoethanolamine, n-C12:0)
   2-Acyl-sn-glycero-3-phosphoethanolamine (n-C12:0) + H2O → Dodecanoate (n-C12:0) + Sn-Glycero-3-phosphoethanolamine + H+  (cytosol)
   Genes: pldB

136. Lysophospholipase L2 (2-acylglycerophosphoethanolamine, n-C14:0)
   2-Acyl-sn-glycero-3-phosphoethanolamine (n-C14:0) + H2O → Sn-Glycero-3-phosphoethanolamine + H+ + Tetradecanoate (n-C14:0)  (cytosol)
   Genes: pldB

137. Lysophospholipase L2 (2-acylglycerophosphoethanolamine, n-C14:1)
   2-Acyl-sn-glycero-3-phosphoethanolamine (n-C14:1) + H2O → Sn-Glycero-3-phosphoethanolamine + H+ + Tetradecenoate (n-C14:1)  (cytosol)
   Genes: pldB

138. Lysophospholipase L2 (2-acylglycerophosphoethanolamine, n-C16:0), EC 3.1.1.5
   2-Acyl-sn-glycero-3-phosphoethanolamine (n-C16:0) + H2O → Sn-Glycero-3-phosphoethanolamine + H+ + Hexadecanoate (n-C16:0)  (cytosol)
   Genes: pldB

139. Lysophospholipase L2 (2-acylglycerophosphoethanolamine, n-C16:1)
   2-Acyl-sn-glycero-3-phosphoethanolamine (n-C16:1) + H2O → Sn-Glycero-3-phosphoethanolamine + H+ + Hexadecenoate (n-C16:1)  (cytosol)
   Genes: pldB

140. Lysophospholipase L2 (2-acylglycerophosphoethanolamine, n-C18:0), EC 3.1.1.5
   2-Acyl-sn-glycero-3-phosphoethanolamine (n-C18:0) + H2O → Sn-Glycero-3-phosphoethanolamine + H+ + Octadecanoate (n-C18:0)  (cytosol)
   Genes: pldB

141. Lysophospholipase L2 (2-acylglycerophosphotidate, n-C14:1), EC 3.1.1.5
   2-tetradec-7-enoyl-sn-glycerol 3-phosphate + H2O → Glycerol 3-phosphate + 2 H+ + Tetradecenoate (n-C14:1)  (cytosol)
   Genes: pldB

142. Lysophospholipase L2 (2-acylglycerophosphotidate, n-C16:0), EC 3.1.1.5
   2-hexadecanoyl-sn-glycerol 3-phosphate + H2O → Glycerol 3-phosphate + 2 H+ + Hexadecanoate (n-C16:0)  (cytosol)
   Genes: pldB

143. Lysophospholipase L2 (2-acylglycerophosphotidate, n-C16:1)
   2-hexadec-9-enoyl-sn-glycerol 3-phosphate + H2O → Glycerol 3-phosphate + 2 H+ + Hexadecenoate (n-C16:1)  (cytosol)
   Genes: pldB

144. Lysophospholipase L2 (2-acylglycerophosphotidate, n-C18:0), EC 3.1.1.5
   2-octadecanoyl-sn-glycerol 3-phosphate + H2O → Glycerol 3-phosphate + 2 H+ + Octadecanoate (n-C18:0)  (cytosol)
   Genes: pldB

145. Lysophospholipase L2 (2-acylglycerophosphotidate, n-C18:1)
   2-octadec-11-enoyl-sn-glycerol 3-phosphate + H2O → Glycerol 3-phosphate + 2 H+ + Octadecenoate (n-C18:1)  (cytosol)
   Genes: pldB

146. Lysophospholipase L2 (2-acylglycerophosphoethanolamine, n-C18:1)
   2-Acyl-sn-glycero-3-phosphoethanolamine (n-C18:1) + H2O → Sn-Glycero-3-phosphoethanolamine + H+ + Octadecenoate (n-C18:1)  (cytosol)
   Genes: pldB

147. Lysophospholipase L2 (2-acylglycerophosphoglycerol, n-C12:0)
   2-Acyl-sn-glycero-3-phosphoglycerol (n-C12:0) + H2O → Dodecanoate (n-C12:0) + Glycerophosphoglycerol + H+  (cytosol)
   Genes: pldB

148. Lysophospholipase L2 (2-acylglycerophosphoglycerol, n-C14:0)
   2-Acyl-sn-glycero-3-phosphoglycerol (n-C14:0) + H2O → Glycerophosphoglycerol + H+ + Tetradecanoate (n-C14:0)  (cytosol)
   Genes: pldB

149. Lysophospholipase L2 (2-acylglycerophosphoglycerol, n-C14:1)
   2-Acyl-sn-glycero-3-phosphoglycerol (n-C14:1) + H2O → Glycerophosphoglycerol + H+ + Tetradecenoate (n-C14:1)  (cytosol)
   Genes: pldB

150. Lysophospholipase L2 (2-acylglycerophosphoglycerol, n-C16:0)
   2-Acyl-sn-glycero-3-phosphoglycerol (n-C16:0) + H2O → Glycerophosphoglycerol + H+ + Hexadecanoate (n-C16:0)  (cytosol)
   Genes: pldB

151. Lysophospholipase L2 (2-acylglycerophosphoglycerol, n-C16:1)
   2-Acyl-sn-glycero-3-phosphoglycerol (n-C16:1) + H2O → Glycerophosphoglycerol + H+ + Hexadecenoate (n-C16:1)  (cytosol)
   Genes: pldB

152. Lysophospholipase L2 (2-acylglycerophosphoglycerol, n-C18:0)
   2-Acyl-sn-glycero-3-phosphoglycerol (n-C18:0) + H2O → Glycerophosphoglycerol + H+ + Octadecanoate (n-C18:0)  (cytosol)
   Genes: pldB

153. Lysophospholipase L2 (2-acylglycerophosphoglycerol, n-C18:1)
   2-Acyl-sn-glycero-3-phosphoglycerol (n-C18:1) + H2O → Glycerophosphoglycerol + H+ + Octadecenoate (n-C18:1)  (cytosol)
   Genes: pldB

154. Phospholipase A1 (phosphatidylethanolamine, n-C12:0) (periplasm)
   H2O + Phosphatidylethanolamine (didodecanoyl, n-C12:0) → 2-Acyl-sn-glycero-3-phosphoethanolamine (n-C12:0) + Dodecanoate (n-C12:0) + H+  (periplasm)
   Genes: pldA

155. Phospholipase A1 (phosphatidylethanolamine, n-C14:0) (periplasm)
   H2O + Phosphatidylethanolamine (ditetradecanoyl, n-C14:0) → 2-Acyl-sn-glycero-3-phosphoethanolamine (n-C14:0) + H+ + Tetradecanoate (n-C14:0)  (periplasm)
   Genes: pldA

156. Phospholipase A1 (phosphatidylethanolamine, n-C14:1) (periplasm)
   H2O + Phosphatidylethanolamine (ditetradec-7-enoyl, n-C14:1) → 2-Acyl-sn-glycero-3-phosphoethanolamine (n-C14:1) + H+ + Tetradecenoate (n-C14:1)  (periplasm)
   Genes: pldA

157. Phospholipase A1 (phosphatidylethanolamine, n-C16:0) (periplasm), EC 3.1.1.32
   H2O + Phosphatidylethanolamine (dihexadecanoyl, n-C16:0) → 2-Acyl-sn-glycero-3-phosphoethanolamine (n-C16:0) + H+ + Hexadecanoate (n-C16:0)  (periplasm)
   Genes: pldA

158. Phospholipase A1 (phosphatidylethanolamine, n-C16:1) (periplasm)
   H2O + Phosphatidylethanolamine (dihexadec-9enoyl, n-C16:1) → 2-Acyl-sn-glycero-3-phosphoethanolamine (n-C16:1) + H+ + Hexadecenoate (n-C16:1)  (periplasm)
   Genes: pldA

159. Phospholipase A1 (phosphatidylethanolamine, n-C18:0) (periplasm), EC 3.1.1.32
   H2O + Phosphatidylethanolamine (dioctadecanoyl, n-C18:0) → 2-Acyl-sn-glycero-3-phosphoethanolamine (n-C18:0) + H+ + Octadecanoate (n-C18:0)  (periplasm)
   Genes: pldA

160. Phospholipase A1 (phosphatidylethanolamine, n-C18:1) (periplasm)
   H2O + Phosphatidylethanolamine (dioctadec-11-enoyl, n-C18:1) → 2-Acyl-sn-glycero-3-phosphoethanolamine (n-C18:1) + H+ + Octadecenoate (n-C18:1)  (periplasm)
   Genes: pldA

161. Phosphatidylglycerol phosphate phosphatase (periplasm, n-C14:0), EC 3.1.3.27
   H2O + Phosphatidylglycerophosphate (didodecanoyl, n-C12:0) → Phosphatidylglycerol (didodecanoyl, n-C12:0) + Phosphate  (periplasm)
   Genes: pgpA or pgpB

162. Cardiolipin synthase (periplasmic, n-C12:0)
   2 Phosphatidylglycerol (didodecanoyl, n-C12:0) ⇌ Cardiolipin (tetradodecanoyl, n-C12:0) + Glycerol  (periplasm)
   Genes: ybhO or cls

163. Cardiolipin hydrolase (periplasm, n-C12:0)
   Cardiolipin (tetradodecanoyl, n-C12:0) + H2O → H+ + 1,2-didodecanoyl-sn-glycerol 3-phosphate + Phosphatidylglycerol (didodecanoyl, n-C12:0)  (periplasm)

164. Phosphatidate phosphatase (periplasmic, n-C12:0)
   H2O + 1,2-didodecanoyl-sn-glycerol 3-phosphate → 1,2-Diacyl-sn-glycerol (didodecanoyl, n-C12:0) + Phosphate  (periplasm)
   Genes: pgpB

165. Phospholipase A2 (phosphatidate, n-C12:0) (periplasm), EC 3.1.1.4
   H2O + 1,2-didodecanoyl-sn-glycerol 3-phosphate → 1-dodecanoyl-sn-glycerol 3-phosphate + Dodecanoate (n-C12:0) + H+  (periplasm)
   Genes: pldA

166. Lysophospholipase L1 (2-acylglycerophosphotidate, n-C12:0) (periplasm), EC 3.1.1.5
   1-dodecanoyl-sn-glycerol 3-phosphate + H2O → Dodecanoate (n-C12:0) + Glycerol 3-phosphate + H+  (periplasm)
   Genes: tesA

167. Phospholipase A1 (phosphatidate, n-C12:0) (periplasm), EC 3.1.1.32
   H2O + 1,2-didodecanoyl-sn-glycerol 3-phosphate → 2-dodecanoyl-sn-glycerol 3-phosphate + Dodecanoate (n-C12:0)  (periplasm)
   Genes: pldA

168. Phospholipase A1 (phosphatidylglycerol, n-C12:0) (periplasm)
   H2O + Phosphatidylglycerol (didodecanoyl, n-C12:0) → 2-Acyl-sn-glycero-3-phosphoglycerol (n-C12:0) + Dodecanoate (n-C12:0) + H+  (periplasm)
   Genes: pldA

169. Phospholipase A2 (phosphatidylglycerol, n-C12:0) (periplasm)
   H2O + Phosphatidylglycerol (didodecanoyl, n-C12:0) → 1-Acyl-sn-glycero-3-phosphoglycerol (n-C12:0) + Dodecanoate (n-C12:0) + H+  (periplasm)
   Genes: pldA

170. Lysophospholipase L1 (2-acylglycerophosphoglycerol, n-C12:0) (periplasm)
   1-Acyl-sn-glycero-3-phosphoglycerol (n-C12:0) + H2O → Dodecanoate (n-C12:0) + Glycerophosphoglycerol + H+  (periplasm)
   Genes: tesA

171. Glycerophosphodiester phosphodiesterase (Glycerophosphoglycerol), EC 3.1.4.46
   Glycerophosphoglycerol + H2O → Glycerol 3-phosphate + Glycerol + H+  (periplasm)
   Genes: glpQ

172. Cardiolipin synthase (periplasmic, n-C16:0)
   2 Phosphatidylglycerol (dihexadecanoyl, n-C16:0) ⇌ Cardiolipin (tetrahexadecanoyl, n-C16:0) + Glycerol  (periplasm)
   Genes: ybhO or cls

173. Cardiolipin hydrolase (periplasm, n-C16:0)
   Cardiolipin (tetrahexadecanoyl, n-C16:0) + H2O → H+ + 1,2-dihexadecanoyl-sn-glycerol 3-phosphate + Phosphatidylglycerol (dihexadecanoyl, n-C16:0)  (periplasm)

174. Phosphatidate phosphatase (periplasmic, n-C16:0), EC 3.1.3.4
   H2O + 1,2-dihexadecanoyl-sn-glycerol 3-phosphate → 1,2-Diacyl-sn-glycerol (dihexadecanoyl, n-C16:0) + Phosphate  (periplasm)
   Genes: pgpB

175. Phospholipase A1 (phosphatidate, n-C16:0) (periplasm), EC 3.1.1.32
   H2O + 1,2-dihexadecanoyl-sn-glycerol 3-phosphate → 2-hexadecanoyl-sn-glycerol 3-phosphate + Hexadecanoate (n-C16:0)  (periplasm)
   Genes: pldA

176. Phospholipase A2 (phosphatidate, n-C16:0) (periplasm), EC 3.1.1.4
   H2O + 1,2-dihexadecanoyl-sn-glycerol 3-phosphate → 1-hexadecanoyl-sn-glycerol 3-phosphate + H+ + Hexadecanoate (n-C16:0)  (periplasm)
   Genes: pldA

177. Lysophospholipase L1 (2-acylglycerophosphotidate, n-C16:0) (periplasm), EC 3.1.1.5
   1-hexadecanoyl-sn-glycerol 3-phosphate + H2O → Glycerol 3-phosphate + H+ + Hexadecanoate (n-C16:0)  (periplasm)
   Genes: tesA

178. Phospholipase A1 (phosphatidylglycerol, n-C16:0) (periplasm)
   H2O + Phosphatidylglycerol (dihexadecanoyl, n-C16:0) → 2-Acyl-sn-glycero-3-phosphoglycerol (n-C16:0) + H+ + Hexadecanoate (n-C16:0)  (periplasm)
   Genes: pldA

179. Phospholipase A2 (phosphatidylglycerol, n-C16:0) (periplasm)
   H2O + Phosphatidylglycerol (dihexadecanoyl, n-C16:0) → 1-Acyl-sn-glycero-3-phosphoglycerol (n-C16:0) + H+ + Hexadecanoate (n-C16:0)  (periplasm)
   Genes: pldA

180. Lysophospholipase L1 (2-acylglycerophosphoglycerol, n-C16:0) (periplasm)
   1-Acyl-sn-glycero-3-phosphoglycerol (n-C16:0) + H2O → Glycerophosphoglycerol + H+ + Hexadecanoate (n-C16:0)  (periplasm)
   Genes: tesA

181. Cardiolipin synthase (periplasmic, n-C16:1)
   2 Phosphatidylglycerol (dihexadec-9-enoyl, n-C16:1) ⇌ Cardiolipin (tetrahexadec-9-enoyl, n-C16:1) + Glycerol  (periplasm)
   Genes: cls or ybhO

182. Cardiolipin hydrolase (periplasm, n-C16:1)
   Cardiolipin (tetrahexadec-9-enoyl, n-C16:1) + H2O → H+ + 1,2-dihexadec-9-enoyl-sn-glycerol 3-phosphate + Phosphatidylglycerol (dihexadec-9-enoyl, n-C16:1)  (periplasm)

183. Phosphatidate phosphatase (periplasmic, n-C16:1)
   H2O + 1,2-dihexadec-9-enoyl-sn-glycerol 3-phosphate → 1,2-Diacyl-sn-glycerol (dihexadec-9-enoyl, n-C16:1) + Phosphate  (periplasm)
   Genes: pgpB

184. Phospholipase A1 (phosphatidate, n-C16:1) (periplasm)
   H2O + 1,2-dihexadec-9-enoyl-sn-glycerol 3-phosphate → 2-hexadec-9-enoyl-sn-glycerol 3-phosphate + Hexadecenoate (n-C16:1)  (periplasm)
   Genes: pldA

185. Phospholipase A2 (phosphatidate, n-C16:1) (periplasm)
   H2O + 1,2-dihexadec-9-enoyl-sn-glycerol 3-phosphate → 1-hexadec-9-enoyl-sn-glycerol 3-phosphate + H+ + Hexadecenoate (n-C16:1)  (periplasm)
   Genes: pldA

186. Lysophospholipase L1 (2-acylglycerophosphotidate, n-C16:1) (periplasm)
   1-hexadec-9-enoyl-sn-glycerol 3-phosphate + H2O → Glycerol 3-phosphate + H+ + Hexadecenoate (n-C16:1)  (periplasm)
   Genes: tesA

187. Phospholipase A1 (phosphatidylglycerol, n-C16:1) (periplasm)
   H2O + Phosphatidylglycerol (dihexadec-9-enoyl, n-C16:1) → 2-Acyl-sn-glycero-3-phosphoglycerol (n-C16:1) + H+ + Hexadecenoate (n-C16:1)  (periplasm)
   Genes: pldA

188. Phospholipase A2 (phosphatidylglycerol, n-C16:1) (periplasm)
   H2O + Phosphatidylglycerol (dihexadec-9-enoyl, n-C16:1) → 1-Acyl-sn-glycero-3-phosphoglycerol (n-C16:1) + H+ + Hexadecenoate (n-C16:1)  (periplasm)
   Genes: pldA

189. Lysophospholipase L1 (2-acylglycerophosphoglycerol, n-C16:1) (periplasm)
   1-Acyl-sn-glycero-3-phosphoglycerol (n-C16:1) + H2O → Glycerophosphoglycerol + H+ + Hexadecenoate (n-C16:1)  (periplasm)
   Genes: tesA

190. Cardiolipin synthase (periplasmic, n-C18:0)
   2 Phosphatidylglycerol (dioctadecanoyl, n-C18:0) ⇌ Cardiolipin (tetraoctadecanoyl, n-C18:0) + Glycerol  (periplasm)
   Genes: ybhO or cls

191. Cardiolipin hydrolase (periplasm, n-C18:0)
   Cardiolipin (tetraoctadecanoyl, n-C18:0) + H2O → H+ + 1,2-dioctadecanoyl-sn-glycerol 3-phosphate + Phosphatidylglycerol (dioctadecanoyl, n-C18:0)  (periplasm)

192. Phosphatidate phosphatase (periplasmic, n-C18:0)
   H2O + 1,2-dioctadecanoyl-sn-glycerol 3-phosphate → 1,2-Diacyl-sn-glycerol (dioctadecanoyl, n-C18:0) + Phosphate  (periplasm)
   Genes: pgpB

193. Phospholipase A1 (phosphatidate, n-C18:0) (periplasm), EC 3.1.1.32
   H2O + 1,2-dioctadecanoyl-sn-glycerol 3-phosphate → 2-octadecanoyl-sn-glycerol 3-phosphate + Octadecanoate (n-C18:0)  (periplasm)
   Genes: pldA

194. Phospholipase A2 (phosphatidate, n-C18:0) (periplasm), EC 3.1.1.4
   H2O + 1,2-dioctadecanoyl-sn-glycerol 3-phosphate → 1-octadecanoyl-sn-glycerol 3-phosphate + H+ + Octadecanoate (n-C18:0)  (periplasm)
   Genes: pldA

195. Lysophospholipase L1 (2-acylglycerophosphotidate, n-C18:0) (periplasm), EC 3.1.1.5
   1-octadecanoyl-sn-glycerol 3-phosphate + H2O → Glycerol 3-phosphate + H+ + Octadecanoate (n-C18:0)  (periplasm)
   Genes: tesA

196. Phospholipase A1 (phosphatidylglycerol, n-C18:0) (periplasm)
   H2O + Phosphatidylglycerol (dioctadecanoyl, n-C18:0) → 2-Acyl-sn-glycero-3-phosphoglycerol (n-C18:0) + H+ + Octadecanoate (n-C18:0)  (periplasm)
   Genes: pldA

197. Phospholipase A2 (phosphatidylglycerol, n-C18:0) (periplasm)
   H2O + Phosphatidylglycerol (dioctadecanoyl, n-C18:0) → 1-Acyl-sn-glycero-3-phosphoglycerol (n-C18:0) + H+ + Octadecanoate (n-C18:0)  (periplasm)
   Genes: pldA

198. Lysophospholipase L1 (2-acylglycerophosphoglycerol, n-C18:0) (periplasm)
   1-Acyl-sn-glycero-3-phosphoglycerol (n-C18:0) + H2O → Glycerophosphoglycerol + H+ + Octadecanoate (n-C18:0)  (periplasm)
   Genes: tesA

199. Cardiolipin synthase (periplasmic, n-C18:1)
   2 Phosphatidylglycerol (dioctadec-11-enoyl, n-C18:1) ⇌ Cardiolipin (tetraoctadec-11-enoyl, n-C18:1) + Glycerol  (periplasm)
   Genes: ybhO or cls

200. Cardiolipin hydrolase (periplasm, n-C18:1)
   Cardiolipin (tetraoctadec-11-enoyl, n-C18:1) + H2O → H+ + 1,2-dioctadec-11-enoyl-sn-glycerol 3-phosphate + Phosphatidylglycerol (dioctadec-11-enoyl, n-C18:1)  (periplasm)

201. Phosphatidate phosphatase (periplasmic, n-C18:1)
   H2O + 1,2-dioctadec-11-enoyl-sn-glycerol 3-phosphate → 1,2-Diacyl-sn-glycerol (dioctadec-11-enoyl, n-C18:1) + Phosphate  (periplasm)
   Genes: pgpB

202. Phospholipase A1 (phosphatidate, n-C18:1) (periplasm)
   H2O + 1,2-dioctadec-11-enoyl-sn-glycerol 3-phosphate → 2-octadec-11-enoyl-sn-glycerol 3-phosphate + Octadecenoate (n-C18:1)  (periplasm)
   Genes: pldA

203. Phospholipase A2 (phosphatidate, n-C18:1) (periplasm)
   H2O + 1,2-dioctadec-11-enoyl-sn-glycerol 3-phosphate → 1-octadec-11-enoyl-sn-glycerol 3-phosphate + H+ + Octadecenoate (n-C18:1)  (periplasm)
   Genes: pldA

204. Lysophospholipase L1 (2-acylglycerophosphotidate, n-C18:1) (periplasm)
   1-octadec-11-enoyl-sn-glycerol 3-phosphate + H2O → Glycerol 3-phosphate + H+ + Octadecenoate (n-C18:1)  (periplasm)
   Genes: tesA

205. Phospholipase A1 (phosphatidylglycerol, n-C18:1) (periplasm)
   H2O + Phosphatidylglycerol (dioctadec-11-enoyl, n-C18:1) → 2-Acyl-sn-glycero-3-phosphoglycerol (n-C18:1) + H+ + Octadecenoate (n-C18:1)  (periplasm)
   Genes: pldA

206. Phospholipase A2 (phosphatidylglycerol, n-C18:1) (periplasm)
   H2O + Phosphatidylglycerol (dioctadec-11-enoyl, n-C18:1) → 1-Acyl-sn-glycero-3-phosphoglycerol (n-C18:1) + H+ + Octadecenoate (n-C18:1)  (periplasm)
   Genes: pldA

207. Lysophospholipase L1 (2-acylglycerophosphoglycerol, n-C18:1) (periplasm)
   1-Acyl-sn-glycero-3-phosphoglycerol (n-C18:1) + H2O → Glycerophosphoglycerol + H+ + Octadecenoate (n-C18:1)  (periplasm)
   Genes: tesA

208. Cardiolipin synthase (periplasmic, n-C14:0)
   2 Phosphatidylglycerol (ditetradecanoyl, n-C14:0) ⇌ Cardiolipin (tetratetradecanoyl, n-C14:0) + Glycerol  (periplasm)
   Genes: cls or ybhO

209. Cardiolipin hydrolase (periplasm, n-C14:0)
   Cardiolipin (tetratetradecanoyl, n-C14:0) + H2O → H+ + 1,2-ditetradecanoyl-sn-glycerol 3-phosphate + Phosphatidylglycerol (ditetradecanoyl, n-C14:0)  (periplasm)

210. Phosphatidate phosphatase (periplasmic, n-C14:0)
   H2O + 1,2-ditetradecanoyl-sn-glycerol 3-phosphate → 1,2-Diacyl-sn-glycerol (ditetradecanoyl, n-C14:0) + Phosphate  (periplasm)
   Genes: pgpB

211. Phospholipase A2 (phosphatidate, n-C14:0) (periplasm), EC 3.1.1.4
   H2O + 1,2-ditetradecanoyl-sn-glycerol 3-phosphate → 1-tetradecanoyl-sn-glycerol 3-phosphate + H+ + Tetradecanoate (n-C14:0)  (periplasm)
   Genes: pldA

212. Lysophospholipase L1 (2-acylglycerophosphotidate, n-C14:0) (periplasm), EC 3.1.1.5
   1-tetradecanoyl-sn-glycerol 3-phosphate + H2O → Glycerol 3-phosphate + H+ + Tetradecanoate (n-C14:0)  (periplasm)
   Genes: tesA

213. Phospholipase A1 (phosphatidate, n-C14:0) (periplasm), EC 3.1.1.32
   H2O + 1,2-ditetradecanoyl-sn-glycerol 3-phosphate → 2-tetradecanoyl-sn-glycerol 3-phosphate + Tetradecanoate (n-C14:0)  (periplasm)
   Genes: pldA

214. Phospholipase A1 (phosphatidylglycerol, n-C14:0) (periplasm)
   H2O + Phosphatidylglycerol (ditetradecanoyl, n-C14:0) → 2-Acyl-sn-glycero-3-phosphoglycerol (n-C14:0) + H+ + Tetradecanoate (n-C14:0)  (periplasm)
   Genes: pldA

215. Phospholipase A2 (phosphatidylglycerol, n-C14:0) (periplasm)
   H2O + Phosphatidylglycerol (ditetradecanoyl, n-C14:0) → 1-Acyl-sn-glycero-3-phosphoglycerol (n-C14:0) + H+ + Tetradecanoate (n-C14:0)  (periplasm)
   Genes: pldA

216. Lysophospholipase L1 (2-acylglycerophosphoglycerol, n-C14:0) (periplasm)
   1-Acyl-sn-glycero-3-phosphoglycerol (n-C14:0) + H2O → Glycerophosphoglycerol + H+ + Tetradecanoate (n-C14:0)  (periplasm)
   Genes: tesA

217. Cardiolipin synthase (periplasmic, n-C14:1)
   2 Phosphatidylglycerol (ditetradec-7-enoyl, n-C14:1) ⇌ Cardiolipin (tetratetradec-7-enoyl, n-C14:1) + Glycerol  (periplasm)
   Genes: ybhO or cls

218. Cardiolipin hydrolase (periplasm, n-C14:1)
   Cardiolipin (tetratetradec-7-enoyl, n-C14:1) + H2O → H+ + 1,2-ditetradec-7-enoyl-sn-glycerol 3-phosphate + Phosphatidylglycerol (ditetradec-7-enoyl, n-C14:1)  (periplasm)

219. Phospholipase A1 (phosphatidate, n-C14:1) (periplasm), EC 3.1.1.32
   H2O + 1,2-ditetradec-7-enoyl-sn-glycerol 3-phosphate → 2-tetradec-7-enoyl-sn-glycerol 3-phosphate + Tetradecenoate (n-C14:1)  (periplasm)
   Genes: pldA

220. Phosphatidate phosphatase (periplasmic, n-C14:1)
   H2O + 1,2-ditetradec-7-enoyl-sn-glycerol 3-phosphate → 1,2-Diacyl-sn-glycerol (ditetradec-7-enoyl, n-C14:1) + Phosphate  (periplasm)
   Genes: pgpB

221. Phospholipase A2 (phosphatidate, n-C14:1) (periplasm), EC 3.1.1.4
   H2O + 1,2-ditetradec-7-enoyl-sn-glycerol 3-phosphate → 1-tetradec-7-enoyl-sn-glycerol 3-phosphate + H+ + Tetradecenoate (n-C14:1)  (periplasm)
   Genes: pldA

222. Lysophospholipase L1 (2-acylglycerophosphotidate, n-C14:1) (periplasm), EC 3.1.1.5
   1-tetradec-7-enoyl-sn-glycerol 3-phosphate + H2O → Glycerol 3-phosphate + H+ + Tetradecenoate (n-C14:1)  (periplasm)
   Genes: tesA

223. Phospholipase A1 (phosphatidylglycerol, n-C14:1) (periplasm)
   H2O + Phosphatidylglycerol (ditetradec-7-enoyl, n-C14:1) → 2-Acyl-sn-glycero-3-phosphoglycerol (n-C14:1) + H+ + Tetradecenoate (n-C14:1)  (periplasm)
   Genes: pldA

224. Phospholipase A2 (phosphatidylglycerol, n-C14:1) (periplasm)
   H2O + Phosphatidylglycerol (ditetradec-7-enoyl, n-C14:1) → 1-Acyl-sn-glycero-3-phosphoglycerol (n-C14:1) + H+ + Tetradecenoate (n-C14:1)  (periplasm)
   Genes: pldA

225. Lysophospholipase L1 (2-acylglycerophosphoglycerol, n-C14:1) (periplasm)
   1-Acyl-sn-glycero-3-phosphoglycerol (n-C14:1) + H2O → Glycerophosphoglycerol + H+ + Tetradecenoate (n-C14:1)  (periplasm)
   Genes: tesA

226. Phosphatidylglycerol phosphate phosphatase (periplasm, n-C14:0)
   H2O + Phosphatidylglycerophosphate (ditetradecanoyl, n-C14:0) → Phosphatidylglycerol (ditetradecanoyl, n-C14:0) + Phosphate  (periplasm)
   Genes: pgpA or pgpB

227. Phosphatidylglycerol phosphate phosphatase (periplasm, n-C14:1)
   H2O + Phosphatidylglycerophosphate (ditetradec-7-enoyl, n-C14:1) → Phosphatidylglycerol (ditetradec-7-enoyl, n-C14:1) + Phosphate  (periplasm)
   Genes: pgpA or pgpB

228. Phosphatidylglycerol phosphate phosphatase (periplasm, n-C16:0), EC 3.1.3.27
   H2O + Phosphatidylglycerophosphate (dihexadecanoyl, n-C16:0) → Phosphatidylglycerol (dihexadecanoyl, n-C16:0) + Phosphate  (periplasm)
   Genes: pgpA or pgpB

229. Phosphatidylglycerol phosphate phosphatase (periplasm, n-C16:1), EC 3.1.3.27
   H2O + Phosphatidylglycerophosphate (dihexadec-9-enoyl, n-C16:1) → Phosphatidylglycerol (dihexadec-9-enoyl, n-C16:1) + Phosphate  (periplasm)
   Genes: pgpA or pgpB

230. Phosphatidylglycerol phosphate phosphatase (periplasm, n-C18:0), EC 3.1.3.27
   H2O + Phosphatidylglycerophosphate (dioctadecanoyl, n-C18:0) → Phosphatidylglycerol (dioctadecanoyl, n-C18:0) + Phosphate  (periplasm)
   Genes: pgpA or pgpB

231. Phosphatidylglycerol phosphate phosphatase (periplasm, n-C18:1), EC 3.1.3.27
   H2O + Phosphatidylglycerophosphate (dioctadec-11-enoyl, n-C18:1) → Phosphatidylglycerol (dioctadec-11-enoyl, n-C18:1) + Phosphate  (periplasm)
   Genes: pgpA or pgpB

232. Phospholipase A2 (phosphatidylethanolamine, n-C12:0) (periplasm)
   H2O + Phosphatidylethanolamine (didodecanoyl, n-C12:0) → 1-Acyl-sn-glycero-3-phosphoethanolamine (n-C12:0) + Dodecanoate (n-C12:0) + H+  (periplasm)
   Genes: pldA

233. Lysophospholipase L1 (2-acylglycerophosphoethanolamine, n-C12:0) (periplasm)
   1-Acyl-sn-glycero-3-phosphoethanolamine (n-C12:0) + H2O → Dodecanoate (n-C12:0) + Sn-Glycero-3-phosphoethanolamine + H+  (periplasm)
   Genes: tesA

234. Glycerophosphodiester phosphodiesterase (Glycerophosphoethanolamine), EC 3.1.4.46, 3.1.4.2
   Sn-Glycero-3-phosphoethanolamine + H2O → Ethanolamine + Glycerol 3-phosphate + H+  (periplasm)
   Genes: glpQ

235. Phospholipase A2 (phosphatidylethanolamine, n-C14:0) (periplasm)
   H2O + Phosphatidylethanolamine (ditetradecanoyl, n-C14:0) → 1-Acyl-sn-glycero-3-phosphoethanolamine (n-C14:0) + H+ + Tetradecanoate (n-C14:0)  (periplasm)
   Genes: pldA

236. Lysophospholipase L1 (2-acylglycerophosphoethanolamine, n-C14:0) (periplasm)
   1-Acyl-sn-glycero-3-phosphoethanolamine (n-C14:0) + H2O → Sn-Glycero-3-phosphoethanolamine + H+ + Tetradecanoate (n-C14:0)  (periplasm)
   Genes: tesA

237. Phospholipase A2 (phosphatidylethanolamine, n-C14:1) (periplasm)
   H2O + Phosphatidylethanolamine (ditetradec-7-enoyl, n-C14:1) → 1-Acyl-sn-glycero-3-phosphoethanolamine (n-C14:1) + H+ + Tetradecenoate (n-C14:1)  (periplasm)
   Genes: pldA

238. Lysophospholipase L1 (2-acylglycerophosphoethanolamine, n-C14:1) (periplasm)
   1-Acyl-sn-glycero-3-phosphoethanolamine (n-C14:1) + H2O → Sn-Glycero-3-phosphoethanolamine + H+ + Tetradecenoate (n-C14:1)  (periplasm)
   Genes: tesA

239. Phospholipase A2 (phosphatidylethanolamine, n-C16:0) (periplasm)
   H2O + Phosphatidylethanolamine (dihexadecanoyl, n-C16:0) → 1-Acyl-sn-glycero-3-phosphoethanolamine (n-C16:0) + H+ + Hexadecanoate (n-C16:0)  (periplasm)
   Genes: pldA

240. Lysophospholipase L1 (2-acylglycerophosphoethanolamine, n-C16:0) (periplasm)
   1-Acyl-sn-glycero-3-phosphoethanolamine (n-C16:0) + H2O → Sn-Glycero-3-phosphoethanolamine + H+ + Hexadecanoate (n-C16:0)  (periplasm)
   Genes: tesA

241. Phospholipase A2 (phosphatidylethanolamine, n-C16:1) (periplasm)
   H2O + Phosphatidylethanolamine (dihexadec-9enoyl, n-C16:1) → 1-Acyl-sn-glycero-3-phosphoethanolamine (n-C16:1) + H+ + Hexadecenoate (n-C16:1)  (periplasm)
   Genes: pldA

242. Lysophospholipase L1 (2-acylglycerophosphoethanolamine, n-C16:1) (periplasm)
   1-Acyl-sn-glycero-3-phosphoethanolamine (n-C16:1) + H2O → Sn-Glycero-3-phosphoethanolamine + H+ + Hexadecenoate (n-C16:1)  (periplasm)
   Genes: tesA

243. Phospholipase A2 (phosphatidylethanolamine, n-C18:0) (periplasm)
   H2O + Phosphatidylethanolamine (dioctadecanoyl, n-C18:0) → 1-Acyl-sn-glycero-3-phosphoethanolamine (n-C18:0) + H+ + Octadecanoate (n-C18:0)  (periplasm)
   Genes: pldA

244. Lysophospholipase L1 (2-acylglycerophosphoethanolamine, n-C18:0) (periplasm)
   1-Acyl-sn-glycero-3-phosphoethanolamine (n-C18:0) + H2O → Sn-Glycero-3-phosphoethanolamine + H+ + Octadecanoate (n-C18:0)  (periplasm)
   Genes: tesA

245. Phospholipase A2 (phosphatidylethanolamine, n-C18:1) (periplasm)
   H2O + Phosphatidylethanolamine (dioctadec-11-enoyl, n-C18:1) → 1-Acyl-sn-glycero-3-phosphoethanolamine (n-C18:1) + H+ + Octadecenoate (n-C18:1)  (periplasm)
   Genes: pldA

246. Lysophospholipase L1 (2-acylglycerophosphoethanolamine, n-C18:1) (periplasm)
   1-Acyl-sn-glycero-3-phosphoethanolamine (n-C18:1) + H2O → Sn-Glycero-3-phosphoethanolamine + H+ + Octadecenoate (n-C18:1)  (periplasm)
   Genes: tesA

Subsystem: Glycerophospholipid Metabolism